Molybdopterin biosynthesis in Campylobacter concisus (strain 13826)

Class: Cofactor biosynthesis

Member: GTP 3',8-cyclase, gene moaA (Ccon26_01270), UniProt A7ZB87, EC 4.1.99.22
  GTP + AH2 + S-adenosyl-L-methionine = (8S)-3',8-cyclo-7,8-dihydroguanosine 5'-triphosphate + 5'-deoxyadenosine + L-methionine + A + H(+) [RHEA:49576]
  Cofactors: [4Fe-4S] cluster
  Evidence for the pathway: by sequence model
